Candidate Homo sapiens genes, from OCR of the figure and alias matching: MAOA, PLCB1, ITPR3, CAT, CHRM1, CHRNA7, CHRM2, TRPC1, GNB5, GRM2, NOS1, CALY, DRD1, DRD5, FOS, DRD3, GNAL, DRD2, AKT3, PLA2G4B, ALOX12, PTGS1, HTR4, HTR1A, MAPK1, GNAS, HT, ACHE, PRKCA, CASP3, MAP2K1, HRAS, ARAF, COMT, CREB3, RAPGEF3, APP, JAK2, CACNA1C, BCL2, FYN

Caption: Nervous system interaction effects of the KEGG enrichment pathway terms and putative target proteins identified in A. oxyphylla. and terpenes. Pathways and biological functions (blue rectangles) form the compressed nerve synapses signal transmission network. Orange and green rectangles represent the putative target proteins which are identified in this study, and the relative functional proteins in network, respectively. Arrows indicate activation; round-arrows indicate inhibition.
Paper: Pharmacological Mechanisms Underlying the Neuroprotective Effects of Alpinia oxyphylla Miq. on Alzheimer’s Disease. Jia Xu, et al. Int J Mol Sci. 2020 Mar;21(6):2071. PMC7139528, Figure 6
Pathway figure: Nervous system interaction effects of the KEGG enrichment pathway terms and putative target proteins identified in A
